Organism: Homo sapiens
Source: CollecTRI2
Regulator class: transcription cofactor
Content: signed links from curated resources and from text mining of abstracts (ExTRI2); counts in brackets are statements of an increase or a decrease

Activated targets (1):
- ABCB1 (ATP binding cassette subfamily B member 1): ExTRI2; PMID 23475625

Regulator: CDY1 (chromodomain Y-linked 1)
